# etorphine
Type: synthetic organic

Targets:
1. δ receptor [OPRD1] (agonist, full agonist; pKi 8.8; human; PMID 9686407)
2. κ receptor [OPRK1] (agonist, full agonist; pKi 9.7; human; PMID 9686407)
3. μ receptor [OPRM1] (agonist, full agonist; pKi 9.5; human; PMID 9686407)